A drug group

## Class
  Gastrointestinal agent
  DG01770  Laxative

This drug group is Linaclotide.
KEGG drug group DG00079

## Members
  D09355  Linaclotide (JAN/USAN)  <JP/US>
  D06612  Linaclotide acetate (USAN)

## Comment
  ATC code: A06AX04
